2-hydroxyparaconate and itatartarate biosynthesis

Organisms with evidence: Mycosarcoma maydis
Source: MetaCyc
The source copy stores no step order; order and directions below are inferred from shared metabolites.

Steps:
1. itaconate + oxygen + a reduced [NADPH-hemoprotein reductase] + H+ => 2-hydroxyparaconate + H2O + an oxidized [NADPH-hemoprotein reductase] (EC 1.14.14.-; RXN-19903)
   enzyme: 2-hydroxyparaconate synthase [Ustilago maydis], encoded by CYP3 (UMAG_05074)
2. 2-hydroxyparaconate + oxygen => itatartarate + 2 H+ (EC 1.13.11.M10; RXN-19904)
   enzyme: 2-hydroxyparaconate dioxygenase [Ustilago maydis], encoded by RDO1 (UMAG_12299)

Genes (2): CYP3, RDO1

Identifier: PWY-8019
Pathway class: Secondary Metabolite Biosynthesis
Expected taxonomic range: Fungi
